The biosynthesis pathways of lycopene and other carotenoids
Analysis and expression of the carotenoid biosynthesis genes from Deinococcus wulumuqiensis R12 in engineered Escherichia coli. Xian Xu, et al. AMB Express. 2018;8:94. PMC5984946, F1

The biosynthesis pathways of lycopene and other carotenoids. The MVA pathway is found in eukaryotic cells, the cytoplasm and mitochondria of plants. The MEP pathway is found in bacteria, other prokaryotes and plastids in plants. The carotenoid synthesis pathway in Deinococcus radiodurans R1 was marked with red arrows. G3P glyceraldehyde 3-phosphate, DXP 1-deoxy-d-xylulose-5-phosphate, MEP 2-C-methyl-d-erythritol-4-phosphate, DMAPP dimethylallyl diphosphate, IPP isopentenyl diphosphate, HMG-CoA 3-hydroxy-3-methyl glutaryl coenzyme A, MVA mevalonate, FPP farnesyl diphosphate, GGPP geranylgeranyl diphosphate
